Cytochrome bd-II oxidase subunit 2 (appB, b0979, UniProt P26458); also called Cytochrome bd-II oxidase subunit II

Organism: Escherichia coli K-12 MG1655
EC: 7.1.1.3
Location: Cell inner membrane; Multi-pass membrane protein
General function: Involved in oxidation-reduction process
Specific function: Cytochrome oxidase subunit

Reactions:
2 Hydrogen ion + Menaquinol 8 + 0.5Oxygen => Water + Menaquinone 8 + 2 Hydrogen ion

Metabolites:
Hydrogen ion; Menaquinol 8; Oxygen; Ubiquinol-1; Ubiquinol-8; Ubiquinone-1; Ubiquinone-8; Water

Gene Ontology:
Component: cell part; membrane
Process: metabolic process; oxidation reduction

References:
PMID 9278503, PMID 15919996, PMID 1658595, PMID 16738553, PMID 8905232, PMID 8626304